Tricarboxylic acid cycle in Shigella dysenteriae serotype 1 (strain Sd197)

Class: Carbohydrate metabolism

Sub-pathway: oxaloacetate from (S)-malate (quinone route)
Step 1 of 1: Probable malate:quinone oxidoreductase, gene mqo (SDY_0866), UniProt Q32I11, EC 1.1.5.4
  (S)-malate + a quinone = a quinol + oxaloacetate [RHEA:46012]
  Cofactors: FAD
  Evidence for the pathway: by sequence model

Sub-pathway: succinate from succinyl-CoA (ligase route)
Step 1 of 1: Succinate--CoA ligase [ADP-forming] subunit beta, gene sucC (SDY_0666), UniProt Q32IK3, EC 6.2.1.5
  succinyl-CoA + ADP + phosphate => succinate + ATP + CoA [RHEA:17661]
  succinyl-CoA + GDP + phosphate => GTP + succinate + CoA [RHEA:22120]
  Cofactors: Mg(2+)
  Evidence for the pathway: by sequence model
